MNXR111848: R08293

Reaction: monoethylglycinexylidide (MNXM4044) = lidocaine (MNXM91637)
Not balanced or not checked.
EC numbers: 1.14.14.-; 1.14.14.1 (unspecific monooxygenase)

The same reaction in each source database:
- KEGG R08293: Lidocaine <=> Monoethylglycinexylidide
- ModelSEED rxn11821 (R08293): Lidocaine = Monoethylglycinexylidide
